# ZG16B
Organism: Homo sapiens
Identifier: Q96DA0
Protein name: Pancreatic adenocarcinoma up-regulated factor

Regulation collected from pathway and interaction resources:
- AR (Androgen receptor) regulates transcription of ZG16B [HTRIdb; PMID 20610535]
- GATA2 (Endothelial transcription factor GATA-2) induces transcription of ZG16B [ORegAnno, DoRothEA confidence D; PMID 22951020]
- Binding partners, no direction known: UBQLN4 [HPRD, SPIKE; PMID 16713569]

Intercellular roles and location: extracellular, intracellular, plasma membrane, secreted, transmembrane